Transcription factor: FOXO6 (forkhead box O6)
Species: Homo sapiens
Database: CollecTRI
Content: signed transcription factor to target gene interactions collected from curated and text-mined resources

Activated targets (4):
- FBXO32 (F-box protein 32): SIGNOR; PMID 21798082
- IDH1 (isocitrate dehydrogenase (NADP(+)) 1): SIGNOR; PMID 25648147
- MYC (MYC proto-oncogene, bHLH transcription factor): ExTRI, NTNU curated; PMID 23714368
- TRIM63 (tripartite motif containing 63): SIGNOR; PMID 21798082

Repressed targets (1):
- PPARGC1A (PPARG coactivator 1 alpha): ExTRI, NTNU curated; PMID 23639108
